2,3-dihydroxy-3-isovalerate (cpd16120) in ModelSEED biochemistry

Formed in:
- NADPH + ALCTT <=> NADP + 2,3-dihydroxy-3-isovalerate (rxn11031)
Consumed in:
- 2,3-dihydroxy-3-isovalerate <=> H2O + 3-Methyl-2-oxobutanoate (rxn11027)